Pathway figure: Heme biosynthesis pathway (left) and the principle of HAL mediated PpIX production enhancement with dimethylsulphoxide (DMSO) or deferoxamine mesylate salt (DFO) (right)
Paper: Probing Hexaminolevulinate Mediated PpIX Fluorescence in Cancer Cell Suspensions in the Presence of Chemical Adjuvants. Kit Man Chan, et al. Int J Mol Sci. 2020 Apr;21(8):2963. PMC7216002, Figure 1
Automatic matches of the figure's words to Homo sapiens gene names (unchecked): FECH, HAL, ABCB10, SLC25A38, ALAD, PPOX, UROS, HMBS, ABCG2, UROD, ABCB6

Caption: Schematic diagram of the heme biosynthesis pathway (left) and the principle of HAL mediated PpIX production enhancement with dimethylsulphoxide (DMSO) or deferoxamine mesylate salt (DFO) (right). DMSO favours the formation of pores in the cell and mitochondrion membranes, which increase the uptake of hexaminolevulinate 5-aminolevulinic acid (HAL (5-ALA)) and in turn boosts intracellular protoporphyrin IX (PpIX) synthesis (green arrow). In contrast, DFO inhibits the conversion of PpIX to heme by chelating iron (red arrow). The administration of both prodrugs attempts to enhance PpIX accumulation. The number [1 to 4] corresponds to the factors why preferentially accumulates in cancer cells when compared with normal cells.
